TrpB, Cytochrome P450 (MITE MITE0000435; uniprot UPI00020E54BD, genpept ASY31956.1)

Organism: Streptomyces sp. CLI2509
Cluster: Tryptorubin A, Tryptorubin B (MIBiG BGC0002750)
Cofactors: Heme, Fe
TrpB installs three crosslinks on the precursor peptide, generating highly constrained atropopeptide scaffold

Reaction 1: biaryl bond formation, other. P450 monooxygenase, TrpB is responsible for the atropospecific formation of one carbon-carbon and two carbon-nitrogen bonds
  CCC(C)C(NC(=O)C(Cc1ccc(O)cc1)NC(=O)C(Cc1c[nH]c2ccccc12)NC(=O)C(C)N)C(=O)NC(CC1CNc2ccccc21)C(=O)NC(Cc1ccc(O)cc1)C(=O)O => CCC(C)C1NC(=O)C2Cc3ccc(O)c(c3)-n3cc(c4cc(ccc43)C34CC(C(=O)NC(Cc5ccc(O)cc5)C(=O)O)N(C1=O)C3Nc1ccccc14)CC(NC(=O)C(C)N)C(=O)N2 (TrpB installs three crosslinks on the precursor peptide followed by protease activity to generate the highly constrained  hexa- and pentapeptide products Tryptorubin A (AWYIWY) and B (WYIWY).) [intermediate]
  reaction SMARTS: [#6:1]-[#6:2]-[#6:3](-[#6:5](-[#7:44]-[#6:42](=[#8:43])-[#6:34](-[#6:35]-[#6:36]1:[#6:40]:[#6:39]:[#6:38](:[#6:66]:[#6:37]:1)-[#8:41])-[#7:33]-[#6:31](=[#8:32])-[#6:30](-[#7:45]-[#6:46](-[#6:48](-[#7:50])-[#6:49])=[#8:47])-[#6:29]-[#6:28]1:[#6:22]2:[#6:23](:[#7:26]:[#6:27]:1):[#6:24]:[#6:25]:[#6:20]:[#6:21]:2)-[#6:6](-[#7:8]-[#6:9](-[#6:51](-[#7:53]-[#6:54](-[#6:63](-[#8:65])=[#8:64])-[#6:55]-[#6:56]1:[#6:61]:[#6:60]:[#6:59](-[#8:62]):[#6:58]:[#6:57]:1)=[#8:52])-[#6:10]-[#6:11]1-[#6:19]2:[#6:14](:[#6:15]:[#6:16]:[#6:17]:[#6:18]:2)-[#7:13]-[#6:12]-1)=[#8:7])-[#6:4]>>[#6:1]-[#6:2]-[#6:3](-[#6:5]1-[#7:44]-[#6:42](=[#8:43])-[#6:34]2-[#6:35]-[#6:36]3:[#6:40]:[#6:39]:[#6:38](-[#8:41]):[#6:66](-[#7:26]4:[#6:27]:[#6:28](-[#6:29]-[#6:30](-[#7:45]-[#6:46](-[#6:48](-[#7:50])-[#6:49])=[#8:47])-[#6:31](-[#7:33]-2)=[#8:32]):[#6:22]2:[#6:23]:4:[#6:24]:[#6:25]:[#6:20](:[#6:21]:2)-[#6:11]24-[#6:19]5:[#6:14](:[#6:15]:[#6:16]:[#6:17]:[#6:18]:5)-[#7:13]-[#6:12]-2-[#7:8](-[#6:9](-[#6:51](-[#7:53]-[#6:54](-[#6:63](-[#8:65])=[#8:64])-[#6:55]-[#6:56]2:[#6:57]:[#6:58]:[#6:59](-[#8:62]):[#6:60]:[#6:61]:2)=[#8:52])-[#6:10]-4)-[#6:6]-1=[#8:7]):[#6:37]:3)-[#6:4]
  evidence: Heterologous expression; doi:10.1002/anie.202208361

References: doi:10.1002/anie.202208361, doi:10.1021/jacs.7b06176